Profenamine (INN)
KEGG drug D08426

[Properties]
Formula: C19H24N2S
Exact mass: 312.1660
Mol weight: 312.47

[Efficacy]
Antiparkinsonian, Muscarinic acetylcholine receptor antagonist

[Pathways of the targets]
Neuroactive ligand-receptor interaction (hsa04080)
Cholinergic synapse (hsa04725)

[Class]
Neuropsychiatric agent
DG01491  Muscarinic cholinergic receptor antagonist
DG01745  Anticholinergic antiparkinson agent

[Classification]
Anatomical Therapeutic Chemical (ATC) classification > N NERVOUS SYSTEM > N04 ANTI-PARKINSON DRUGS > N04A ANTICHOLINERGIC AGENTS > N04AA Tertiary amines > N04AA05 Profenamine
Drug groups > Neuropsychiatric agent > DG01491  Muscarinic cholinergic receptor antagonist > DG01745  Anticholinergic antiparkinson agent > DG00855  Profenamine
Target-based classification of drugs > G Protein-coupled receptors > Rhodopsin family > Acetylcholine (muscarinic) > CHRM

[Comment]
Phenothiazine derivative
centrally active anticholinergic drugs
ATC code: N04AA05
Chemical structure group: DG00855

[Cross-references]
CAS: 522-00-9
PubChem: 96025112
ChEBI: 313639
LigandBox: D08426
J-GLOBAL: J2.060E
